Sand-1-ccz-1 complex
Organism: Caenorhabditis elegans
Complex Portal accession: CPX-1135
Also called: Mon1-Ccz1 complex; Ccz1-Mon1 complex

Critical role in maintaining proper vacuole morphology in vacuole delivery pathways by regulating fusion of vesicles with the vacuole at the tethering/docking stage. Regulates the SNARE complex during the coordinated priming and docking stages of fusion. Plays a role in endosome-lysosome fusion. The complex acts as an guanine nucleotide exchange factor for rab-7 to promote the activity of the HOPS complex (CPX-1136) in rab-5-to-rab-7 endosome conversion. May play a role in early-to-late endosome conversion.

Gene Ontology: Mon1-Ccz1 complex (GO:0035658); guanyl-nucleotide exchange factor activity (GO:0005085)

Components:
sand-1 (UniProt Q9BI89)
ccz-1 (UniProt Q9XVL8)

Evidence: physical interaction evidence used in manual assertion (ECO:0000353); intact:EBI-2656001
References: PMID 17203072, PMID 20434987